CREB3L1 (cAMP responsive element binding protein 3-like 1)
Signalling relations curated in SPIKE. Organism: Homo sapiens.

Interacts with: NFIL3 (IP) [PMID 16189514]; NFE2 (IP) [PMID 16189514]; CREB3L3 (IP) [PMID 16713569]; CREB3L1 [PMID 12805554]; CREB3L1 [PMID 12805554]; CREB3 (IP) [PMID 16189514]; CREM (IP) [PMID 16189514]; CEBPG (IP) [PMID 16189514]